Pathway figure: Proposed eRNA and NamiRNA interaction in drug resistance (a) and breast cancer tumorigenesis (b)
Paper: Enhancer RNAs: transcriptional regulators and workmates of NamiRNAs in myogenesis. Emmanuel Odame, et al. Cell Mol Biol Lett. 2021;26:4. PMC7877072, F6
Text mining of the figure suggests these Homo sapiens genes: AKT2, AKT3, AKT1, PIK3CA, PIK3CG, PIK3R3, PIK3R4, PIK3CB, PIK3CD, PIK3R5, PIK3R6, BCL2, PTEN, BRCA1, BRCA2

Caption: Proposed eRNA and NamiRNA interaction in drug resistance (a) and breast cancer tumorigenesis (b). During drug resistance, overexpressed miR-17 represses PTEN leading to the activation of the PI3K-Akt pathway and HIF-1α. Simultaneously, Net1e increases the expression of NET1 while inhibiting the PI3K inhibitor and BCL-2. NET1 and NET1e interact with miR-17 via the PI3K-Akt pathway to inhibit apoptosis and increase tumor growth, while NET1 causes induced drug resistance (a). In breast cancer, fibroblast growth factor receptor 2 interacts with NET1e, the Estrogen receptor (ER), to regulate BRCA and other cancer genes, which are targets of miR-200b ~ 200a ~ 429. These trigger an interaction between miR-200b ~ 200a ~ 429, ER, NET1e, and ER-associated genes leading to tumor suppression, increased proliferation, and inhibited apoptosis in breast cancer cells
